MIR548V (Homo sapiens): relations recorded in Comparative Toxicogenomics Database

MIR548V is affected by Lactic Acid [PMID 30851411]; Resveratrol [PMID 26667767]; lipopolysaccharide [PMID 26667767].